Possible Homo sapiens genes, matched automatically to the figure's text: IFNG, BAMBI, TGFBR1, SMAD5, SMAD1, SMAD6, SMAD7, SMAD2, SMAD3, RHOA, TRAF6, SMAD4, TAB1, TAB2, ID2
Possible Mus musculus genes, matched automatically to the figure's text: Bmp2, Bmp4, Ifng, Actr2, Bambi, Tgfbr1, Tgfbr2, Smad5, Smad1, Smad6, Smad7, Smad2, Smad3, Rhoa, Traf6, Smad4, Tab1, Tab2, Id2

Caption: Components of the pathway not significantly expressed have been omitted for clarity. Our data showed increased SMAD6, SMAD7, ID2, and decreased expression of SMAD4. Created with BioRender.com (Columbia University Vagelos College of Physicians and Surgeons license).
Paper: Altered Responsiveness to TGF-β and BMP and Increased CD45+ Cell Presence in Mitral Valves are Unique Features of Ischemic Mitral Regurgitation. Estibaliz Castillero, et al. Arterioscler Thromb Vasc Biol. ;41(6):2049-2062. PMC8159877, F4
Pathway figure: Changes associated with IMR in the anterior leaflets at 4 weeks post-MI within the TGFB signaling pathway
